CPD-19345 (cpd36545) in ModelSEED biochemistry

formula C102H167N4O48P5R, charge -5; SMILES *O[C@@H]1[C@@H](O)[C@H](O[C@H]2[C@@H](O)[C@@H](CO)O[C@@H](OP(=O)([O-])OC[C@H]3O[C@@H](O[C@H]4[C@@H](O)[C@@H](CO)O[C@@H](OP(=O)([O-])OC[C@@H](O)COP(=O)([O-])O[C@H]5[C@H](O)[C@H](NC(C)=O)[C@H](OC6[C@@H](CO)O[C@H](OP(=O)([O-])OP(=O)([O-])OC/C=C(/C)CC/C=C(/C)CC/C=C(/C)CC/C=C(/C)CC/C=C(/C)CC/C=C(/C)CC/C=C(/C)CC/C=C(/C)CC/C=C(\C)CC/C=C(\C)CCC=C(C)C)[C@H](NC(C)=O)[C@H]6O)O[C@@H]5CO)[C@@H]4NC(C)=O)[C@H](O)[C@@H](O)[C@@H]3O)[C@@H]2NC(C)=O)O[C@H](CO)[C@H]1O

Synonyms: (Glc-GalNAc-P)n-Gro-P-ManNAc-GlcNAc-PP-undecaprenol; [beta-D-glucosyl-(1->3)-(1-O-phosphoryl-N-acetyl-beta-D-galactosaminyl)-(1->6)]n-beta-D-glucosyl-(1->3)-(1-O-phosphoryl-N-acetyl-beta-D-galactosaminyl)-sn-glycerophospho-4-O-N-acetyl-beta-D-mannosaminyl-(1->4)-N-acetyl-alpha-D-glucosaminyl-diphospho-ditrans,octacis-undecaprenol; a polyisoprenyl-minor wall teichoic acid (B. subtilis 168); a polyisoprenyl-poly(3-O-beta-D-glucopyranosyl-N-acetylgalactosamine 1-phosphate) wall teichoic acid

MetaCyc CPD-19345

Formed in:
- CPD-19345 [inside] <=> CPD-19345 [outside] (rxn47441)
- H2O [inside] + ATP [inside] + CPD-19345 [inside] => ADP [inside] + Phosphate [inside] + H+ [inside] + CPD-19345 [outside] (rxn59327)
Consumed in:
- H2O + GlcNAc-(1->4)-MurNAc-pentapeptide-diphosphoundecaprenol + CPD-19345 <=> 2 H+ + Bactoprenyl diphosphate + di-trans,poly-cis-Undecaprenyl phosphate + Minor-Teichoic-Bacillus-peptidoglycan (rxn46010)